# RBP7
Organism: Homo sapiens
Identifier: Q96R05
Protein name: Retinoid-binding protein 7

Regulation collected from pathway and interaction resources:
- ESR2 (Estrogen receptor beta) regulates transcription of RBP7 [PAZAR; PMID 21235772]

Intercellular roles and location: intracellular, receptor